3,6-anhydro-alpha-L-galactose dehydrogenase
Rhea reaction RHEA:43568

Enzyme classification: EC 1.2.1.92, 3,6-anhydro-alpha-L-galactose dehydrogenase
Equation: 3,6-anhydro-alpha-L-galactopyranose + NAD(+) + H2O = 3,6-anhydro-L-galactonate + NADH + 2 H(+)
Participants:
- 3,6-anhydro-alpha-L-galactopyranose [3,6-anhydro-α-L-galactopyranose]: CHEBI:83433; formula C6H10O5, charge 0; SMILES O[C@H]1[C@@H]2OC[C@H](O[C@H]1O)[C@H]2O
- NAD(+) [NAD(1−)]: CHEBI:57540; formula C21H26N7O14P2, charge -1; SMILES NC(=O)c1ccc[n+]([C@@H]2O[C@H](COP(=O)([O-])OP(=O)([O-])OC[C@H]3O[C@@H](n4cnc5c(N)ncnc54)[C@H](O)[C@@H]3O)[C@@H](O)[C@H]2O)c1
- H2O [water]: CHEBI:15377; formula H2O, charge 0; SMILES O
- 3,6-anhydro-L-galactonate: CHEBI:83435; formula C6H9O6, charge -1; SMILES O=C([O-])[C@@H](O)[C@@H]1OC[C@H](O)[C@H]1O
- NADH [NADH(2−)]: CHEBI:57945; formula C21H27N7O14P2, charge -2; SMILES NC(=O)C1=CN([C@@H]2O[C@H](COP(=O)([O-])OP(=O)([O-])OC[C@H]3O[C@@H](n4cnc5c(N)ncnc54)[C@H](O)[C@@H]3O)[C@@H](O)[C@H]2O)C=CC1
- 2 x H(+) [hydron]: CHEBI:15378; formula H, charge 1; SMILES [H+]
Reaction SMILES (left to right): [H][C@]12OC[C@]([H])(O[C@@H](O)[C@H]1O)[C@H]2O.NC(=O)C1=CC=C[N+]([C@@H]2O[C@H](COP(=O)([O-])OP(=O)([O-])OC[C@H]3O[C@@H](N4C=NC5=C4N=CN=C5N)[C@H](O)[C@@H]3O)[C@@H](O)[C@H]2O)=C1.[H]O[H]>>[H][C@@]1([C@H](O)C(=O)[O-])OC[C@H](O)[C@H]1O.NC(=O)C1=CN([C@@H]2O[C@H](COP(=O)([O-])OP(=O)([O-])OC[C@H]3O[C@@H](N4C=NC5=C4N=CN=C5N)[C@H](O)[C@@H]3O)[C@@H](O)[C@H]2O)C=CC1.[H+].[H+]
Status: approved, chemically balanced.
Cross-references: MetaCyc RXN-18853; KEGG R10861

Enzymes curated in Swiss-Prot (1 proteins, 1 organisms):
- Vibrio sp. (strain EJY3): Vejahgd, 3,6-anhydro-alpha-L-galactose dehydrogenase (H2IFE7; experimental; PMID:25156229)

Literature: PMID:25156229
